Candidate Homo sapiens genes, from OCR of the figure and alias matching: FGD3, FGD1, CDC42

Caption: Promoter hypomethylation of genes involved in myogenesis, structural dynamics of muscles and CDC42 signaling. Shown in black are gene products with significant and >30% hypomethylated promoters in the physically active men compared with inactive men. A grey box indicates the pathway position of CDC42. Pathway steps are indicated with black arrows. Pathway end products and inducers are show in red text. The model is based on map 04810, http://www.genome.jp/kegg/pathway.html.
Paper: Lifelong physical activity is associated with promoter hypomethylation of genes involved in metabolism, myogenesis, contractile properties and oxidative stress resistance in aged human skeletal muscle. M. Reza Sailani, et al. Sci Rep. 2019;9:3272. PMC6397284, Figure 4
Pathway figure: Promoter hypomethylation of genes involved in myogenesis, structural dynamics of muscles and CDC42 signaling
